The SCF(FBXO31) complex mediates ubiquitination and degradation of FBXO46 following DNA damage (Human).
Organism: Homo sapiens
Type: Gene Ontology causal activity model
Gene products: ATM, FBXO31, FBXO46, RBX1

Activities:
1. protein serine/threonine kinase activity, enabled by ATM [PMID 30171069]
   input: FBXO46 [PMID 30171069]
   part of: DNA damage response [PMID 30171069]
   provides input for step 3 (FBXO31 ubiquitin-like ligase-substrate adaptor activity) [PMID 26124108]

2. protein serine/threonine kinase activity, enabled by ATM [PMID 19412162]
   input: FBXO31 [PMID 19412162]
   part of: protein stabilization (part of DNA damage response) [PMID 19412162]
   directly positively regulates (+) step 3 (FBXO31 ubiquitin-like ligase-substrate adaptor activity) [PMID 19412162]

3. ubiquitin-like ligase-substrate adaptor activity, enabled by FBXO31 [PMID 30171069]
   input: FBXO46 [PMID 30171069]
   occurs in: cytoplasm [PMID 30171069]
   part of: SCF-dependent proteasomal ubiquitin-dependent protein catabolic process (part of DNA damage response) [PMID 30171069]
   directly positively regulates (+) step 4 (RBX1 ubiquitin protein ligase activity) [PMID 26124108]

4. ubiquitin protein ligase activity, enabled by RBX1 [PMID 30171069]
   input: FBXO46 [PMID 30171069]
   part of: SCF-dependent proteasomal ubiquitin-dependent protein catabolic process (part of DNA damage response) [PMID 30171069]
   directly negatively regulates (-) step 5 (FBXO46 ubiquitin-like ligase-substrate adaptor activity) [PMID 30171069]

5. ubiquitin-like ligase-substrate adaptor activity, enabled by FBXO46 [PMID 30171069]
   input: FBXO31 [PMID 30171069]
   part of: SCF-dependent proteasomal ubiquitin-dependent protein catabolic process [PMID 30171069]